The Pyran Nitrile Blood-Brain Barrier Microtubule-mediated Transcytosis (PN-BBB-MTC) Family (TC 1.D.255)

Transporter Classification Database family. Class 1: Channels/Pores; subclass 1.D: Non-Ribosomally Synthesized Channels.

The Pyran Nitrile Blood-Brain Barrier Microtubule-mediated Transcytosis (PN-BBB-MTC) Family

The blood–brain barrier (BBB) serves as a vital checkpoint in neuropharmacology, safeguarding the central nervous system (CNS) from potentially harmful substances while also presenting a formidable barrier to therapeutic agents. The CNS is effectively safeguarded by physiological barriers, specifically the BBB and the blood–cerebrospinal fluid barrier. The BBB’s selective permeability is governed by brain microvascular endothelial cells (BMECs), which exhibit a phenotype that is finely tuned to the CNS environment. BBB is impermeable to many molecules, with less than 2% of most drugs reaching the CNS, by creating continuous tight junctions and overexpressing several types of molecular efflux pumps. This results in a barrier that is virtually impenetrable to most molecules, including a vast majority of pharmaceutical compounds (Zhang et al. 2024).

Nanotechnology has led to the emergence of various types of nanomaterials that are being considered as promising carriers. Many approaches including functionalized nanocarriers were widely used to transport drugs and other molecules (such as nucleic acids, proteins, or imaging agents) across the BBB (Tang et al. 2019). The types of nanoparticles (NPs) were categorized as inorganic-based nanocarriers, polymer-based, and biomimetic-based [Tan et al. 2022]. The further application of brain drug delivery is still limited by the large size of NPs, poor targeting efficacy, and difficulties in production.

In the past few decades, numerous therapeutic delivery strategies have been demonstrated to effectively transport drug molecules across the BBB (Tran et al. 2022). Among these strategies, modification of drug molecules has exhibited promising potential. Among the available CNS drugs, small molecules constitute the majority of successful CNS therapeutics owing to their capacity to traverse the BBB via passive or carrier-mediated mechanisms (Dichiara et al. 2024). Hydrophobic molecules with small molecular weight and suitable lipophilicity can penetrate the BBB through simple diffusion. For instance, curcumin-like analogs CRANAD, BODIPY-based small molecules, and cyanine-like DANIR probes all exhibit high BBB permeability. It may be a hydrophobic substance that is not easily administered intravenously. Although among several classes of substances capable of penetrating the BBB, the capillary permeability of small polarity molecules decreased by over 2 orders of magnitude when compared to other organs. Small molecules preserve exclusive advantages in CNS diseases, including ability to balance aqueous and lipid solubility (Nance et al. 2022).

The ligand-modified NPs can respond to receptors and increase BBB permeability better than NPs without modification. Among the various strategies to ferry drugs across the BBB, mesoporous silica NPs (MSNs) have emerged as a versatile platform due to their biocompatibility, tunable pore size, and surface modification capabilities (Chen et al. 2022). When conjugated with our novel compounds, these MSNs are designed to leverage the active transport mechanisms of the BBB. The compounds act as targeting agents that enhance the MSNs’ ability to navigate the complex vascular landscape of the CNS, enabling them to cross the BBB efficiently (Attia et al. 2023).

Zhang et al. 2024 focused on the design and application of 3 red-emissive, 2-photon excitable dicyanyle derivatives (BN, BN1, and BN2) for active CNS targeting. The water-soluble derivative BN1, in particular, demonstrated a rapid internalization with brain BMECs and effective penetration of a 3-dimensional (3D) BBB cell model. This is primarily facilitated by microtubule-mediated active transcytosis, a mechanism that we found to be substantially enhanced by the presence of BN1-functionalized MSNs. These findings are pivotal, as they illustrate a synergistic effect where the MSNs, aided by the BN1 compound, can cross the BBB and deliver therapeutic agents directly to the CNS.

In vivo studies reinforce the potential of this approach, with BN1-functionalized MSNs showing the ability to cross brain capillaries and localize within multiple brain regions. This work not only demonstrates the active transport capabilities of hydrophilic small molecules but also underscores the role of MSNs as a critical vehicle in CNS drug delivery. Zhang et al. 2024 thus provide evidence that a combination of hydrophilic small molecules and MSNs can be effectively used for targeted therapeutic delivery across the BBB